Increase, Ecdysone receptor antagonism
Key event 2374, AOP-Wiki

Level of organisation: Molecular
Downstream events: Decrease, Mis-timed ecdysone receptor-responsive nuclear receptor cascade

Part of:
- Ecdysone receptor antagonism leading to mortality via mis-timed ecdysone receptor-responsive nuclear receptor cascade (AOP 343, as molecular initiating event)
- Ecdysone receptor antagonism leading to mortality via inhibition of chitin synthase 1 (AOP 606, as molecular initiating event)